NFIA: innate immunity interactions
Curated in InnateDB. Organism: Homo sapiens.

- NFIA interacts with MIR223 (physical association; MIR223 dna). chromatin immunoprecipitation assays, promyelocyte, promyelocytic leukemia cell line, PMID 16325577; unspecified method, PMID 16325577